L-methionine biosynthesis via salvage pathway in Roseiflexus castenholzii (strain DSM 13941 / HLO8)

Class: Amino-acid biosynthesis

Sub-pathway: L-methionine from S-methyl-5-thio-alpha-D-ribose 1-phosphate
Step 1 of 6: Methylthioribose-1-phosphate isomerase, gene mtnA (Rcas_0156), UniProt A7NFR2, EC 5.3.1.23
  5-(methylsulfanyl)-alpha-D-ribose 1-phosphate = 5-(methylsulfanyl)-D-ribulose 1-phosphate [RHEA:19989]
  Function: Catalyzes the interconversion of methylthioribose-1-phosphate (MTR-1-P) into methylthioribulose-1-phosphate (MTRu-1-P).
  Evidence for the pathway: by sequence model
